One subsystem of Bordbar2011_TissueSpecific-Myocyte_MetablicNetwork (BioModels MODEL1111070002), a genome-scale metabolic model of Homo sapiens: 1 reaction and 3 genes.

- 0.001 1,2-Diacylglycerol, human myocyte + 0.001 Averaged fatty acyl CoA, human myocyte => Coenzyme A + 0.001 Triglyceride, Human Myocyte in the cytoplasm. triglycerol synthesis, human myocyte, encoded by NM_178176.2 or NM_012079.3 or NM_032564.2.

Subsystem: Triglycerol Synthesis